rizatriptan
Homo sapiens, Comparative Toxicogenomics Database, MeSH C093622

Effects on cell and tissue processes:
- rizatriptan results in increased vasoconstriction, in Meningeal Arteries (PMID 9862247)
